PLA2G6 (Homo sapiens): relations recorded in Comparative Toxicogenomics Database
Pathway Commons computed the links between genes from records about chemicals. Many just mean that two genes share a chemical or a treatment in the cited papers.

PLA2G6 changes the state of IL1B [PMID 29642561].
PLA2G6 has its expression controlled by TGFB1 [PMID 30165855].
PLA2G6 has its state changed by ABCC1 [PMID 12018890, 23052202, 26598702]; AQP9 [PMID 15336539, 16968895, 19100828, 23563754, 25953102, 26598702]; CSF3 [PMID 22940758, 26598702]; SLC2A1 [PMID 17064664, 26598702].
PLA2G6 is affected by 17beta-estradiol [PMID 30165855, 31614463]; 2,2',5,5'-tetrachlorobiphenyl [PMID 36804509]; Arsenic [PMID 25304211]; Arsenic Trioxide [PMID 26598702]; Bromoenol lactone [PMID 16436530, 21178110, 29642561]; N(alpha)-methyl-L-tryptophan [PMID 31054353]; Resveratrol [PMID 15767336]; acetylsalicylic acid [PMID 11906190]; aflatoxin B1 [PMID 27153756, 30157460]; benzo[a]pyrene [PMID 32234424]; bisphenol A [PMID 31601247]; cisplatin [PMID 27392435]; doxorubicin [PMID 29803840]; hydrogen peroxide [PMID 20044591]; pentanal [PMID 26079696]; sarin [PMID 19522546]; sodium arsenite [PMID 34032870]; sunitinib [PMID 31533062]; valproic acid [PMID 29154799].